MNXR168896: linoleoyl-lipid Delta(12) conjugase (11E,13Z-forming)

Reaction: 2 Fe(II)-[cytochrome b5] + a (9Z,12Z)-octadecadienoyl-containing glycerolipid + O2 = 2 Fe(III)-[cytochrome b5] + a (9Z,11E,13Z)-octadeca-9,11,13-trienoyl-containing glycerolipid + 2 H2O
Not balanced or not checked.
Compounds:
- Fe(II)-[cytochrome b5] (MNXM1090125; rheaG:10438)
- a (9Z,12Z)-octadecadienoyl-containing glycerolipid (MNXM162256; chebi:88351), C18H31O*, charge 0, SMILES [*]C(=O)CCCCCCC/C=C\C/C=C\CCCCC
- O2 (MNXM735438; chebi:15379), O2, charge 0, SMILES O=O
- Fe(III)-[cytochrome b5] (MNXM1090126; rheaG:10439)
- a (9Z,11E,13Z)-octadeca-9,11,13-trienoyl-containing glycerolipid (MNXM146711; chebi:88259), C18H29O*, charge 0, SMILES [*]C(=O)CCCCCCC/C=C\C=C\C=C/CCCC
- H2O (WATER; mnx:WATER), H2O, charge 0, SMILES [H]O[H]
EC numbers: 1.14.19.16 (linoleoyl-lipid Delta(12) conjugase (11E,13Z-forming))

The same reaction in each source database:
- Rhea 46532: a (9Z,12Z)-octadecadienoyl-containing glycerolipid + 2 Fe(II)-[cytochrome b5] + O2 + 2 H(+) = a (9Z,11E,13Z)-octadeca-9,11,13-trienoyl-containing glycerolipid + 2 Fe(III)-[cytochrome b5] + 2 H2O
